EC 1.1.1.356: GDP-L-colitose synthase

Reaction catalysed:
- GDP-beta-L-colitose + NADP(+) = GDP-4-dehydro-3,6-dideoxy-alpha-D-mannose + NADPH + H(+)
- GDP-beta-L-colitose + NAD(+) = GDP-4-dehydro-3,6-dideoxy-alpha-D-mannose + NADH + H(+)
Comments:
- The enzyme is involved in biosynthesis of L-colitose, a 3,6-dideoxyhexose found in the O-antigen of Gram-negative lipopolysaccharides, where it catalyzes the reaction in the reverse direction.
- The enzyme also performs the NAD(P)H-dependent epimerisation at C-5 of the sugar.
- The enzyme from Yersinia pseudotuberculosis is Si-specific with respect to NAD(P)H.
Class: Oxidoreductases (EC 1.-.-.-) > Acting on the CH-OH group of donors (EC 1.1.-.-) > With NAD(+) or NADP(+) as acceptor (EC 1.1.1.-)
Rhea reactions: GDP-beta-L-colitose + NADP(+) = GDP-4-dehydro-3,6-dideoxy-alpha-D-mannose + NADPH + H(+) (RHEA:36563); GDP-beta-L-colitose + NAD(+) = GDP-4-dehydro-3,6-dideoxy-alpha-D-mannose + NADH + H(+) (RHEA:36567)
Pathways recorded on its proteins:
- Nucleotide-sugar metabolism; GDP-L-colitose biosynthesis (1)

Swiss-Prot proteins (1 in 1 organisms):
- Yersinia pseudotuberculosis: colC (G4WJD3)
